Causal activity model. Organism: Mus musculus.

1. activity of Bbs4 [PMID 33426789]
   occurs in: bone marrow [PMID 33426789]
   is causally upstream of or within B cell homeostasis [PMID 33426789]

2. activity of Bbs4 [PMID 33426789]
   occurs in: spleen [PMID 33426789]
   is causally upstream of or within B cell homeostasis [PMID 33426789]

3. activity of Bbip1 [PMID 33426789]
   occurs in: bone marrow [PMID 33426789]
   is causally upstream of or within B cell homeostasis [PMID 33426789]

4. activity of Bbip1 [PMID 33426789]
   occurs in: spleen [PMID 33426789]
   is causally upstream of or within B cell homeostasis [PMID 33426789]

5. activity of Bbs4 [PMID 33426789]
   occurs in: blood [PMID 33426789]
   is causally upstream of or within leukocyte homeostasis [PMID 33426789]

6. activity of Bbs4 [PMID 33426789]
   occurs in: platelet [PMID 33426789]
   is causally upstream of or within homeostasis of number of cells [PMID 33426789]

7. activity of Bbs4 [PMID 33426789]
   is causally upstream of or within sperm flagellum assembly [PMID 33426789]

8. activity of Bbs4 [PMID 33426789]
   is causally upstream of or within adipose tissue development [PMID 33426789]

9. activity of Bbs4 [PMID 33426789]
   is causally upstream of or within leptin-mediated signaling pathway [PMID 33426789]

10. activity of Bbs4 [PMID 33426789]
   is causally upstream of or within erythrocyte homeostasis [PMID 33426789]

Gene products: Bbip1, Bbs4

Model: Bbip1, Bbs4 mouse PMID:33426789